MNXR180925: chlorophyll a synthase (geranylgeranyl)

Reaction: chlorophyllide a (MNXM1108183) + (2E,6E,10E)-geranylgeranyl diphosphate (MNXM728266) = diphosphate (MNXM11) + geranylgeranyl-Chlorophyllide a (MNXM738043)
Not balanced or not checked.
Compounds:
- chlorophyllide a (MNXM1108183; chebi:16900), C35H34MgN4O5, charge 0, SMILES C=CC1=C2C=C3C(C)=C(CC)C4=[N+]3[Mg-2]35N2C(=C1C)C=C1[C@@H](C)[C@H](CCC(=O)O)C(=[N+]13)C1=C2C(=C(C)C(=C4)N25)C(=O)[C@@H]1C(=O)OC
- (2E,6E,10E)-geranylgeranyl diphosphate (MNXM728266; chebi:58756), C20H33O7P2, charge -3, SMILES CC(C)=CCC/C(C)=C/CC/C(C)=C/CC/C(C)=C/COP(=O)([O-])OP(=O)([O-])[O-]
- diphosphate (MNXM11; chebi:33019), HO7P2, charge -3, SMILES [H]OP(=O)([O-])OP(=O)([O-])[O-]
- geranylgeranyl-Chlorophyllide a (MNXM738043; seedM:cpd30328)

The same reaction in each source database:
- ModelSEED rxn35380 (chlorophyll a synthase (geranylgeranyl); R_CHLASG): Geranylgeranyl diphosphate + Chlorophyllide = PPi + H+ + geranylgeranyl-Chlorophyllide a
